Possible Homo sapiens genes, matched automatically to the figure's text: MYF5, LRP6, LRP5, APC, CTNNB1, CS
Possible Mus musculus genes, matched automatically to the figure's text: Myf5, Wnt3a, Lrp6, Lrp5, Apc, Ctnnb1, Cs

Caption: Mechanism of sclerostin as inhibitor of Wnt3a signaling in muscle via Wnt/β-catenin signaling pathway.,,,,) Wnt3a may have a role in bone-muscle crosstalk via the canonical pathway (Wnt/β-catenin signaling). Sclerostin was revealed to inhibit Wnt3a-mediated crosstalk, resulting in reduction of the Wnt/β-catenin signaling pathway and inhibition of satellite cell development. Wnt3a also induces MyoD and Myogenin, both of them are required for myogenesis. Myf5, myogenic factor 5; LRP, lipoprotein receptor-related protein; GSK3, glycogen synthase kinase 3; APC, adenomatous polyposis coli; Dsh, disheveled; TCF/LEF, T-cell factor/lymphoid enhancer factor.
Paper: Importance of Sclerostin as Bone-Muscle Mediator Crosstalk. I Gusti Putu Suka Aryana, et al. Ann Geriatr Med Res. 2022 Jun;26(2):72-82. PMC9271392, F5
Pathway figure: Importance of Sclerostin as Bone-Muscle Mediator Crosstalk
